# Suberic acid
KEGG compound C08278
Also called: Cork acid; 1,8-Octanedioic acid; Octanedioic acid; 1,6-Hexanedicarboxylic acid

Properties:
- Formula: C8H14O4
- Exact mass: 174.0892
- Mol weight: 174.19

Classification:
- Compounds with biological roles > Organic acids > Carboxylic acids > Dicarboxylic acids
- Lipids > FA  Fatty acyls > FA01 Fatty Acids and Conjugates > FA0117 Dicarboxylic acids

Cross-references:
- CAS: 505-48-6
- PubChem: 10476
- LIPIDMAPS: LMFA01170001
- KNApSAcK: C00001204
- PDB-CCD: OCE[PDBj]
- NIKKAJI: J6.225A
